Organism: Saccharomyces cerevisiae S288C
Source: Saccharomyces Genome Database

Activated targets (1):
- RPS5 (YJR123W), 40S ribosomal protein uS7 RPS5

Regulator: YPK2
Regulator gene: YMR104C, putative protein kinase YPK2
